Left side:
- (R)-2-hydroxy-3-methylbutanoate [(R)-2-hydroxy-3-methylbutyrate]: CHEBI:145660; formula C5H9O3, charge -1; SMILES CC(C)[C@@H](O)C(=O)[O-]
- FAD [FAD(3−)]: CHEBI:57692; formula C27H30N9O15P2, charge -3; SMILES Cc1cc2nc3c(=O)[n-]c(=O)nc-3n(C[C@H](O)[C@H](O)[C@H](O)COP(=O)([O-])OP(=O)([O-])OC[C@H]3O[C@@H](n4cnc5c(N)ncnc54)[C@H](O)[C@@H]3O)c2cc1C
- H(+) [hydron]: CHEBI:15378; formula H, charge 1; SMILES [H+]
Right side:
- 3-methyl-2-oxobutanoate: CHEBI:11851; formula C5H7O3, charge -1; SMILES CC(C)C(=O)C(=O)[O-]
- FADH2 [FADH2(2−)]: CHEBI:58307; formula C27H33N9O15P2, charge -2; SMILES Cc1cc2c(cc1C)N(C[C@H](O)[C@H](O)[C@H](O)COP(=O)([O-])OP(=O)([O-])OC[C@H]1O[C@@H](n3cnc4c(N)ncnc43)[C@H](O)[C@@H]1O)c1[nH]c(=O)[nH]c(=O)c1N2
Reaction SMILES (left to right): CC(C)[C@@H](O)C(=O)[O-].CC1=CC2=C(C=C1C)N(C[C@H](O)[C@H](O)[C@H](O)COP(=O)([O-])OP(=O)([O-])OC[C@H]1O[C@@H](N3C=NC4=C3N=CN=C4N)[C@H](O)[C@@H]1O)C1=NC(=O)[N-]C(=O)C1=N2.[H+]>>CC(C)C(=O)C(=O)[O-].CC1=CC2=C(C=C1C)N(C[C@H](O)[C@H](O)[C@H](O)COP(=O)([O-])OP(=O)([O-])OC[C@H]1O[C@@H](N3C=NC4=C3N=CN=C4N)[C@H](O)[C@@H]1O)C1=C(N2)C(=O)NC(=O)N1
Status: approved, chemically balanced.

Enzymes curated in Swiss-Prot (3 proteins, 3 organisms):
- Mus musculus (Mouse): Ldhd, D-lactate dehydrogenase, mitochondrial (Q7TNG8; physiological direction left-to-right; experimental; PMID:37863926)
- Danio rerio (Zebrafish) (Brachydanio rerio): ldhd, D-lactate dehydrogenase, mitochondrial (F1QXM5; physiological direction left-to-right; by similarity)
- Homo sapiens (Human): LDHD, D-lactate dehydrogenase, mitochondrial (Q86WU2; physiological direction left-to-right; by similarity)

Literature: PMID:37863926

These participants make up RHEA:84927: (R)-2-hydroxy-3-methylbutanoate + FAD + H(+) = 3-methyl-2-oxobutanoate + FADH2
Gene Ontology function: GO:0140174 (2R)-2-hydroxycarboxylate dehydrogenase activity
Specific form of: a (2R)-2-hydroxycarboxylate + FAD + H(+) = a 2-oxocarboxylate + FADH2 (RHEA:82511)
